Pathway: pentose phosphate pathway
Organism: Sodalis glossinidius (strain morsitans)

Class: Carbohydrate degradation

Sub-pathway: D-ribose 5-phosphate from D-ribulose 5-phosphate (non-oxidative stage)
Step 1 of 1: Ribose-5-phosphate isomerase A, gene rpiA (SG2010), UniProt Q2NRE0, EC 5.3.1.6
  aldehydo-D-ribose 5-phosphate = D-ribulose 5-phosphate [RHEA:14657]
  Function: Catalyzes the reversible conversion of ribose-5-phosphate to ribulose 5-phosphate.
  Evidence for the pathway: by sequence model

Sub-pathway: D-glyceraldehyde 3-phosphate and beta-D-fructose 6-phosphate from D-ribose 5-phosphate and D-xylulose 5-phosphate (non-oxidative stage)
Step 2 of 3: Transaldolase, gene tal (SG1714), UniProt Q2NS86, EC 2.2.1.2
  D-sedoheptulose 7-phosphate + D-glyceraldehyde 3-phosphate = D-erythrose 4-phosphate + beta-D-fructose 6-phosphate [RHEA:17053]
  Location: Cytoplasm
  Function: Transaldolase involved in the non-oxidative phase in the pentose phosphate pathway. Catalyzes the reversible conversion of sedoheptulose-7-phosphate and D-glyceraldehyde 3-phosphate into erythrose-4-phosphate and beta-D-fructose 6-phosphate. Transaldolase is important for the balance of metabolites in the pentose-phosphate pathway.
  Evidence for the pathway: by sequence model

Sub-pathway: D-ribulose 5-phosphate from D-glucose 6-phosphate (oxidative stage)
Step 2 of 3: 6-phosphogluconolactonase, gene pgl (SG0900), UniProt Q2NUK0, EC 3.1.1.31
  6-phospho-D-glucono-1,5-lactone + H2O = 6-phospho-D-gluconate + H(+) [RHEA:12556]
  Evidence for the pathway: by sequence model
